Caption: Molecular Biology of Renal Cell Cancer and Its Association with the Hypoxia Pathway. Hypoxia inducible factor (HIF) synthesis is upregulated by growth factor signaling via the phosphatidylinositol 3-kinase (PI3K) and mitogen-activated protein kinase (MAPK) pathways. The mammalian target of rapamycin (mTOR) is an important regulator of the PI3K pathway. The Von Hippel-Lindau (VHL)/E3 ubiquitin ligase targets HIF for degradation in normoxic conditions. In hypoxic conditions or in absence of functional pVHL activity, HIF transcriptional activation results in target gene activation causing the angiogenic, proliferative, glycolytic phenotype of renal cell cancer.
Paper: Using Molecular Biology to Develop Drugs for Renal Cell Carcinoma. C. Lance Cowey, et al. Expert Opin Drug Discov. ;3(3):311-327. PMC2906134, F1
Pathway figure: Molecular Biology of Renal Cell Cancer and Its Association with the Hypoxia Pathway
